An enzyme

The enzyme described above: Transferred to 3.2.1.211 and 3.2.1.212
EC 3.2.1.44
Class: Hydrolases > Glycosylases > Glycosidases, i.e. enzymes that hydrolyse O- and S-glycosyl compounds

## Comment
* Transferred entry: fucoidanase. Now EC 3.2.1.211, endo-(13)-fucoidanase and EC 3.2.1.212, endo-(14)-fucoidanase

## History
* EC 3.2.1.44 created 1972, deleted 2020
